# SEMA6D-PlexinA1-NRP1 complex

Organism: Homo sapiens

## Subunits
Neuropilin-1 (NRP1, UniProt O14786). The membrane-bound isoform 1 is a receptor involved in the development of the cardiovascular system, in angiogenesis, in the formation of certain neuronal circuits and in organogenesis outside the nervous system. It mediates the chemorepulsant activity of semaphorins. It binds to semaphorin 3A, The PLGF-2 isoform of PGF, The VEGF-165 isoform of VEGF and VEGF-B. Coexpression with KDR results in increased VEGF-165 binding to KDR as well as increased chemotaxis. It may regulate VEGF-induced angiogenesis.
Plexin-A1 (PLXNA1, UniProt Q9UIW2). Coreceptor for SEMA3A, SEMA3C, SEMA3F and SEMA6D. Necessary for signaling by class 3 semaphorins and subsequent remodeling of the cytoskeleton. Plays a role in axon guidance, invasive growth and cell migration. Class 3 semaphorins bind to a complex composed of a neuropilin and a plexin. The plexin modulates the affinity of the complex for specific semaphorins, and its cytoplasmic domain is required for the activation of down-stream signaling events in the cytoplasm (By similarity).
Semaphorin-6D (SEMA6D, UniProt Q8NFY4). Shows growth cone collapsing activity on dorsal root ganglion (DRG) neurons in vitro. May be a stop signal for the DRG neurons in their target areas, and possibly also for other neurons. May also be involved in the maintenance and remodeling of neuronal connections.